# EFNA3
Organism: Homo sapiens
Identifier: P52797
Protein name: Ephrin-A3

Regulation collected from pathway and interaction resources:
1. ADAM10 (Disintegrin and metalloproteinase domain-containing protein 10) acts on EFNA3 [Cellinker, LRdb; PMID 19823572]
2. EPHA2 (Ephrin type-A receptor 2) acts on EFNA3 [CellCall, HPRD, PhosphoPoint, Ramilowski2015; PMID 12907451]
3. EPHA4 (Ephrin type-A receptor 4) acts on EFNA3 [CellCall, HPRD, PhosphoPoint, Ramilowski2015, Wang; PMID 12496762]
4. EPHA5 (Ephrin type-A receptor 5) acts on EFNA3 [CellCall, HPRD, PhosphoPoint; PMID 10516308]
5. EPHA7 (Ephrin type-A receptor 7) acts on EFNA3 [CellCall, HPRD, PhosphoPoint, Ramilowski2015; PMID 10366629]
6. Signalling regulators without a cited paper, each acts on EFNA3: EPHA1, EPHA8 [CellCall, Ramilowski2015]; EPHA6 [CellCall, PhosphoPoint]; EPHB1 [Ramilowski2015]
7. EPAS1 (Endothelial PAS domain-containing protein 1) regulates transcription of EFNA3 [PAZAR; PMID 20061373]
8. FOXP3 (Forkhead box protein P3) regulates transcription of EFNA3 [HTRIdb; PMID 20554955]
9. HIF1A (Hypoxia-inducible factor 1-alpha) regulates transcription of EFNA3 [HTRIdb; PMID 19828020]
10. hsa-miR-210-3p targets the mRNA of EFNA3 [miRTarBase, ncRDeathDB; PMID 18417479, 18539147, 19551852, 23322395, 23618526, 26780211, 36466111, 25016614]
11. hsa-miR-210-5p targets the mRNA of EFNA3 [ncRDeathDB; PMID 25016614]
12. Binding partners, no direction known: PRSS23 [HPRD, SPIKE; PMID 16169070]

Intercellular roles and location: adhesion, cell adhesion, cell surface, cell surface ligand, ligand, plasma membrane, transmembrane, transmembrane predicted
SignaLink pathways: Receptor tyrosine kinase